One subsystem of OptFlux repository model iWV1314, a genome-scale metabolic model of an organism that the file does not name: 14 reactions and 7 genes.

1. NAD-dependent aldehyde dehydrogenase, EC 1.2.1.3
   4-aminobutanal_C4H9NO + NAD(+)_C21H27N7O14P2 => NADH_C21H29N7O14P2 + gamma-aminobutyrate_C4H9NO2  (cytosol)
   Genes: AO090009000417

2. NAD-dependent aldehyde dehydrogenase, EC 1.2.1.3
   (R)-lactaldehyde_C3H6O2 + NAD(+)_C21H27N7O14P2 <=> (S)-lactate_C3H6O3 + NADH_C21H29N7O14P2  (cytosol)
   Genes: AO090001000162

3. NAD-dependent aldehyde dehydrogenase, EC 1.2.1.3
   (R)-lactaldehyde_C3H6O2 + NAD(+)_C21H27N7O14P2 <=> (S)-lactate_C3H6O3 + NADH_C21H29N7O14P2  (cytosol)
   Genes: ZY087055

4. NAD-dependent aldehyde dehydrogenase, EC 1.2.1.3
   (R)-lactaldehyde_C3H6O2 + NAD(+)_C21H27N7O14P2 <=> (S)-lactate_C3H6O3 + NADH_C21H29N7O14P2  (cytosol)
   Genes: AO090009000417

5. NAD-dependent aldehyde dehydrogenase, EC 1.2.1.3
   (R)-lactaldehyde_C3H6O2 + NAD(+)_C21H27N7O14P2 <=> (S)-lactate_C3H6O3 + NADH_C21H29N7O14P2  (cytosol)
   Genes: AO090023000467

6. NAD-dependent aldehyde dehydrogenase, EC 1.2.1.3
   NAD(+)_C21H27N7O14P2 + 4-aminobutanal_C4H9NO => NADH_C21H29N7O14P2 + gamma-aminobutyrate_C4H9NO2  (mitochondria)
   Genes: AO090009000417

7. NAD-dependent aldehyde dehydrogenase, EC 1.2.1.3
   NAD(+)_C21H27N7O14P2 + (S)-lactaldehyde_C3H6O2 <=> NADH_C21H29N7O14P2 + (S)-lactate_C3H6O3  (mitochondria)
   Genes: AO090009000417

8. NAD-dependent aldehyde dehydrogenase, EC 1.2.1.3
   4-aminobutanal_C4H9NO + NAD(+)_C21H27N7O14P2 => NADH_C21H29N7O14P2 + gamma-aminobutyrate_C4H9NO2  (cytosol)
   Genes: ZY087055

9. NAD-dependent aldehyde dehydrogenase, EC 1.2.1.3
   4-aminobutanal_C4H9NO + NAD(+)_C21H27N7O14P2 => NADH_C21H29N7O14P2 + gamma-aminobutyrate_C4H9NO2  (cytosol)
   Genes: AO090023000467

10. NAD-dependent aldehyde dehydrogenase, EC 1.2.1.3
   4-aminobutanal_C4H9NO + NAD(+)_C21H27N7O14P2 => NADH_C21H29N7O14P2 + gamma-aminobutyrate_C4H9NO2  (cytosol)
   Genes: AO090001000162

11. Dihydropyrimidine dehydrogenase (NADP), EC 1.3.1.2
   NADPH_C21H30N7O17P3 + uracil_C4H4N2O2 => 5,6-dihydrouracil_C4H6N2O2 + NADP(+)_C21H28N7O17P3  (cytosol)

12. Dihydropyrimidinase, EC 3.5.2.2
   H2O_H2O + 5,6-dihydrouracil_C4H6N2O2 => N-carbamoyl-?-alanine  (cytosol)
   Genes: AO090026000066

13. Beta-alanine synthase, EC 3.5.1.6
   N-carbamoyl-?-alanine => NH3_H3N + beta-alanine_C3H7NO2 + CO2_CO2  (cytosol)
   Genes: AO090003000384

14. Dihydropyrimidinase, EC 3.5.2.2
   H2O_H2O + 5,6-dihydrouracil_C4H6N2O2 => N-carbamoyl-?-alanine  (cytosol)
   Genes: AO090009000580

Subsystem: Beta-alanine metabolism